Pathway figure: Ergothioneine-mediated H2S production via CSE and 3-MST pathways
Paper: Black gas, bright future: H2S based therapeutics for neurodegenerative disorders. Jordan L. Morris, et al. Neurotherapeutics. 2025 Oct;22(6). PMC12664565, F6

Caption: Mechanism of ergothioneine-mediated H2S production via CSE and 3-MST pathways. Ergothioneine serves as an alternative substrate for cystathionine γ-lyase (CSE), enhancing hydrogen sulfide (H2S) generation and promoting widespread protein persulfidation, including activation of cytosolic glycerol-3-phosphate dehydrogenase (cGPDH), which elevates NAD+ levels. Additionally, ergothioneine directly activates mitochondrial 3-mercaptopyruvate sulfurtransferase (3-MST), augmenting mitochondrial respiration and improving exercise performance
